Disease: Hypogonadotropic hypogonadism
KEGG disease H00255
Category: Endocrine and metabolic disease

Hypogonadotropic hypogonadism (HH) or secondary hypogonadism is defined as a clinical syndrome that results from gonadal failure due to abnormal pituitary gonadotropin levels. HH may result from either absent or inadequate hypothalamic gonadotropin releasing hormone (GnRH) secretion or failure of pituitary gonadotropin secretion. HH can be congenital or acquired. Congenital HH is clinically and genetically heterogeneous. Clinically, the disorder is characterized by an absence of puberty and infertility. The genetic condition is classically divided in 2 groups based on the presence or absence of olfaction dysfunction. Around 50-60% of the affected individuals exhibit anosmia or hyposmia in association with idiopathic HH, defining Kallmann syndrome. Acquired HH can be caused by drugs, infiltrative or infectious pituitary lesions, hyperprolactinemia, encephalic trauma, pituitary/brain radiation, exhausting exercise, abusive alcohol or illicit drug intake, and systemic diseases such as hemochromatosis, sarcoidosis and histiocytosis X.

Genes
  (HH1/KAL1) ANOS1 (anosmin 1)
  (HH2/KAL2) FGFR1 (fibroblast growth factor receptor 1)
  (HH3/KAL3) PROKR2 (prokineticin receptor 2)
  (HH4/KAL4) PROK2 (prokineticin 2)
  (HH5/KAL5) CHD7 (chromodomain helicase DNA binding protein 7)
  (HH6/KAL6) FGF8 (fibroblast growth factor 8)
  (HH7/FEUNS) GNRHR (gonadotropin releasing hormone receptor)
  (HH8) KISS1R (KISS1 receptor)
  (HH9) NSMF (NMDA receptor synaptonuclear signaling and neuronal migration factor)
  (HH10) TAC3 (tachykinin precursor 3)
  (HH11) TACR3 (tachykinin receptor 3)
  (HH12) GNRH1 (gonadotropin releasing hormone 1)
  (HH13) KISS1 (KiSS-1 metastasis suppressor)
  (HH14) WDR11 (WD repeat domain 11)
  (HH15) HS6ST1 (heparan sulfate 6-O-sulfotransferase 1)
  (HH16) SEMA3A (semaphorin 3A)
  (HH17) SPRY4 (sprouty RTK signaling antagonist 4)
  (HH18) IL17RD (interleukin 17 receptor D)
  (HH19) DUSP6 (dual specificity phosphatase 6)
  (HH20) FGF17 (fibroblast growth factor 17)
  (HH21) FLRT3 (fibronectin leucine rich transmembrane protein 3)
  (HH22) FEZF1 (FEZ family zinc finger 1)
  (HH23/FEUNS) LHB (luteinizing hormone subunit beta)
  (HH24/IFSHD) FSHB (follicle stimulating hormone subunit beta)
  (HH25) NDNF (neuron derived neurotrophic factor)
  (HH26) TCF12 (transcription factor 12)
  (HH27) NHLH2 (nescient helix-loop-helix 2)

Pathways
  Glycosaminoglycan biosynthesis - heparan sulfate / heparin (hsa00534)
  GnRH secretion (hsa04929)
  GnRH signaling pathway (hsa04912)
  MAPK signaling pathway (hsa04010)
  Neuroactive ligand signaling (hsa04082)

Networks
  Glycosaminoglycan biosynthesis (nt06029)
  KISS1-GnRH-LH/FSH-E2 signaling (nt06323)
  Hormone/cytokine signaling (nt06325)
  MAPK signaling (nt06526)
  Cytoskeleton in neurons (nt06541)
  Neuroactive ligand signaling (nt06544)

Drugs
  Fluoxymesterone
  Methyltestosterone
  Testosterone
  Testosterone cypionate
  Testosterone enanthate
  Testosterone undecanoate
  Choriogonadotropin alfa

Parent group
  Hypopituitarism

Subgroups
  Kallmann syndrome (KAL)
  Fertile eunuch syndrome (FEUNS)
  Isolated follicle-stimulating hormone deficiency (HH24/IFSHD)

Classification
  Human diseases in ICD-11 classification > 05 Endocrine, nutritional or metabolic diseases > Endocrine diseases > Disorders of the pituitary hormone system > 5A61  Hypofunction or certain other specified disorders of pituitary gland
  Pathway-based classification of diseases > Glycan/glycoprotein metabolism > nt06029  Glycosaminoglycan biosynthesis
  Pathway-based classification of diseases > Signal transduction > nt06526  MAPK signaling
  Pathway-based classification of diseases > Cellular process > nt06541  Cytoskeleton in neurons
  Pathway-based classification of diseases > Cellular process > nt06544  Neuroactive ligand signaling
  Pathway-based classification of diseases > Endocrine system > nt06323  KISS1-GnRH-LH/FSH-E2 signaling
  Pathway-based classification of diseases > Endocrine system > nt06325  Hormone/cytokine signaling

Cross-references
  ICD-11: 5A61.2
  MeSH: D007006 D017436 C537919 C562785 C535764
  OMIM: 308700 147950 244200 610628 612370 612702 146110 614837 614838 614839 614840 614841 614842 228300 614858 614880 614897 615266 615267 615269 615270 615271 616030 618841 619718 619755

References
  Dode C and Hardelin JP. Kallmann syndrome. Eur J Hum Genet 17:139-46 (2009) doi:10.1038/ejhg.2008.206
  Hardelin JP and Dode C. The complex genetics of Kallmann syndrome: KAL1, FGFR1, FGF8, PROKR2, PROK2, et al. Sex Dev 2:181-93 (2008) doi:10.1159/000152034
  Boehm U et al. Expert consensus document: European Consensus Statement on congenital hypogonadotropic hypogonadism--pathogenesis, diagnosis and treatment. Nat Rev Endocrinol 11:547-64 (2015) doi:10.1038/nrendo.2015.112
  Bick D et al. Brief report: intragenic deletion of the KALIG-1 gene in Kallmann's syndrome. N Engl J Med 326:1752-5 (1992) PMID:1594017 [ANOS1]
  Dode C et al. Loss-of-function mutations in FGFR1 cause autosomal dominant Kallmann syndrome. Nat Genet 33:463-5 (2003) PMID:12627230 [FGFR1]
  Dode C et al. Kallmann syndrome: mutations in the genes encoding prokineticin-2 and prokineticin receptor-2. PLoS Genet 2:e175 (2006) PMID:17054399 [PROKR2 PROK2]
  Kim HG et al. Mutations in CHD7, encoding a chromatin-remodeling protein, cause idiopathic hypogonadotropic hypogonadism and Kallmann syndrome. Am J Hum Genet 83:511-9 (2008) PMID:18834967 [CHD7]
  Falardeau J et al. Decreased FGF8 signaling causes deficiency of gonadotropin-releasing hormone in humans and mice. J Clin Invest 118:2822-31 (2008) PMID:18596921 [FGF8]
  Pitteloud N et al. The fertile eunuch variant of idiopathic hypogonadotropic hypogonadism: spontaneous reversal associated with a homozygous mutation in the gonadotropin-releasing hormone receptor. J Clin Endocrinol Metab 86:2470-5 (2001) PMID:11397842 [GNRHR]
  Seminara SB et al. The GPR54 gene as a regulator of puberty. N Engl J Med 349:1614-27 (2003) PMID:14573733 [KISS1R]
  Miura K et al. Characterization of the human nasal embryonic LHRH factor gene, NELF, and a mutation screening among 65 patients with idiopathic hypogonadotropic hypogonadism (IHH). J Hum Genet 49:265-8 (2004) PMID:15362570 [NSMF]
  Topaloglu AK et al. TAC3 and TACR3 mutations in familial hypogonadotropic hypogonadism reveal a key role for Neurokinin B in the central control of reproduction. Nat Genet 41:354-8 (2009) PMID:19079066 [TAC3 TACR3]
  Bouligand J et al. Isolated familial hypogonadotropic hypogonadism and a GNRH1 mutation. N Engl J Med 360:2742-8 (2009) PMID:19535795 [GNRH1]
  Topaloglu AK et al. Inactivating KISS1 mutation and hypogonadotropic hypogonadism. N Engl J Med 366:629-35 (2012) PMID:22335740 [KISS1]
  Kim HG et al. WDR11, a WD protein that interacts with transcription factor EMX1, is mutated in idiopathic hypogonadotropic hypogonadism and Kallmann syndrome. Am J Hum Genet 87:465-79 (2010) PMID:20887964 [WDR11]
  Tornberg J et al. Heparan sulfate 6-O-sulfotransferase 1, a gene involved in extracellular sugar modifications, is mutated in patients with idiopathic hypogonadotrophic hypogonadism. Proc Natl Acad Sci U S A 108:11524-9 (2011) PMID:21700882 [HS6ST1]
  Hanchate NK et al. SEMA3A, a gene involved in axonal pathfinding, is mutated in patients with Kallmann syndrome. PLoS Genet 8:e1002896 (2012) PMID:22927827 [SEMA3A]
  Miraoui H et al. Mutations in FGF17, IL17RD, DUSP6, SPRY4, and FLRT3 are identified in individuals with congenital hypogonadotropic hypogonadism. Am J Hum Genet 92:725-43 (2013) PMID:23643382 [SPRY4 IL17RD DUSP6 FGF17 FLRT3]
  Kotan LD et al. Mutations in FEZF1 cause Kallmann syndrome. Am J Hum Genet 95:326-31 (2014) PMID:25192046 [FEZF1]
  Arnhold IJ et al. Inactivating mutations of luteinizing hormone beta-subunit or luteinizing hormone receptor cause oligo-amenorrhea and infertility in women. Horm Res 71:75-82 (2009) PMID:19129711 [LHB]
  Matthews CH et al. Primary amenorrhoea and infertility due to a mutation in the beta-subunit of follicle-stimulating hormone. Nat Genet 5:83-6 (1993) PMID:8220432 [FSHB]
  Messina A et al. Neuron-Derived Neurotrophic Factor Is Mutated in Congenital Hypogonadotropic Hypogonadism. Am J Hum Genet 106:58-70 (2020) PMID:31883645 [NDNF]
  Davis EE et al. TCF12 haploinsufficiency causes autosomal dominant Kallmann syndrome and reveals network-level interactions between causal loci. Hum Mol Genet 29:2435-2450 (2020) PMID:32620954 [TCF12]
  Topaloglu AK et al. Inactivating NHLH2 variants cause idiopathic hypogonadotropic hypogonadism and obesity in humans. Hum Genet 141:295-304 (2022) PMID:35066646 [NHLH2]
